6-hydroxymethyl-dihydropterin diphosphate biosynthesis III (Chlamydia)

Organisms with evidence: Chlamydia trachomatis, Burkholderia glumae, Escherichia coli str. K-12 substr. MG1655, Saccharomyces cerevisiae, Arabidopsis thaliana, Methanocaldococcus jannaschii, Solanum lycopersicum, Lathyrus oleraceus
Source: MetaCyc
The source copy stores no step order; order and directions below are inferred from shared metabolites.

Identifier: PWY-7539
Pathway class: 6-Hydroxymethyl-Dihydropterin Diphosphate Biosynthesis
Expected taxonomic range: Chlamydia

Reaction steps:
1. 4 H2O + GTP => 3 H+ + 2 phosphate + 2,5-diamino-6-(5-phospho-D-ribosylamino)pyrimidin-4(3H)-one + formate (EC 3.5.4.25; GTP-CYCLOHYDRO-II-RXN)
   enzyme: GTP cyclohydrolase II [Chlamydia trachomatis], encoded by ribBA (CT_731)
   enzyme: GTP cyclohydrolase II [Burkholderia glumae], encoded by toxB (Q8RS38)
   enzyme: GTP cyclohydrolase II [Escherichia coli], encoded by ribA (b1277); cofactors: Zn2+, Mg2+; inhibited by guanosine tetraphosphate, diphosphate (competitive), XTP; located in cytosol
   enzyme: GTP cyclohydrolase [Saccharomyces cerevisiae], encoded by RIB1 (YBL033C); cofactors: Zn2+
   enzyme: GTP cyclohydrolase [Arabidopsis thaliana], encoded by RIBBA (At5g64300)
2. 2,5-diamino-6-(5-phospho-D-ribosylamino)pyrimidin-4(3H)-one => 7,8-dihydroneopterin 3'-phosphate + H2O (EC 4.2.1.160; RXN-15730)
   enzyme: 2,5-diamino-6-(5-phospho-D-ribosylamino)pyrimidin-4(3H)-one isomerase/dehydratase [Chlamydia trachomatis], encoded by trpF (CTL0581)
3. 7,8-dihydroneopterin 3'-phosphate + H2O => D-erythro-7,8-dihydroneopterin + phosphate (EC 3.6.1.-; DIHYDRONEOPTERIN-MONO-P-DEPHOS-RXN)
   no enzyme is linked to this step in the database
4. D-erythro-7,8-dihydroneopterin => glycolaldehyde + 6-(hydroxymethyl)-7,8-dihydropterin (EC 4.1.2.25; H2NEOPTERINALDOL-RXN)
   enzyme: dihydroneopterin aldolase [Methanocaldococcus jannaschii], encoded by mptD (MJ0408); cofactors: Mg2+
   enzyme: dihydroneopterin aldolase, gene not recorded
   enzyme: 7,8-dihydroneopterin aldolase, gene not recorded
   enzyme: dihydroneopterin aldolase [Escherichia coli], encoded by folB (b3058); located in cytosol
   enzyme: dihydroneopterin aldolase [Chlamydia trachomatis], encoded by folB (CT_614)
   enzyme: dihydroneopterin aldolase [Solanum lycopersicum], encoded by AY422466; located in cytosol
   enzyme: dihydroneopterin aldolase [Arabidopsis thaliana], encoded by FOLB1; located in cytosol
5. 6-(hydroxymethyl)-7,8-dihydropterin + ATP => H+ + (7,8-dihydropterin-6-yl)methyl diphosphate + AMP (EC 2.7.6.3; H2PTERIDINEPYROPHOSPHOKIN-RXN)
   enzyme: ATP:2-amino-4-hydroxy-6-hydroxymethyl-7,8-dihydropteridine 6-diphosphotransferase, gene not recorded (protein HPPK/DHPS subunit); activated by Mg2+; inhibited by 7,8-dihydropteroate (competitive), EDTA
   enzyme: 2-amino-4-hydroxy-6-hydroxymethyldihydropteridine pyrophosphokinase [Chlamydia trachomatis], encoded by folKP (CT_613)
   enzyme: 2-amino-4-hydroxy-6-hydroxymethyldihydropteridine diphosphokinase [Escherichia coli], encoded by folK (b0142); cofactors: Mg2+; located in cytosol
   enzyme: 6-hydroxymethyl-7,8-dihydropterin pyrophosphokinase [Methanocaldococcus jannaschii], encoded by mptE (MJ1634); cofactors: Mg2+
   enzyme: 2-amino-4-hydroxy-6-hydroxymethyldihydropteridine diphosphokinase [Pisum sativum], encoded by HPPK/DHPS

Genes (14): ribBA, toxB, ribA, RIB1, RIBBA, trpF, mptD, folB, AY422466, FOLB1, folKP, folK, mptE, HPPK/DHPS
